MNXR131315: carboxylesterase

Reaction: 3'-D-Phenylalanyl-gemcitabine + H2O = gemcitabine + D-phenylalanine
Not balanced or not checked.
Compounds:
- 3'-D-Phenylalanyl-gemcitabine (MNXM166047; sabiorkM:27715)
- H2O (WATER; mnx:WATER), H2O, charge 0, SMILES [H]O[H]
- gemcitabine (MNXM18032; chebi:175901), C9H11F2N3O4, charge 0, SMILES NC1=NC(=O)N([C@@H]2O[C@H](CO)[C@@H](O)C2(F)F)C=C1
- D-phenylalanine (MNXM2365; chebi:57981), C9H11NO2, charge 0, SMILES [NH3+][C@H](CC1=CC=CC=C1)C(=O)[O-]
EC numbers: 3.1.1.1 (carboxylesterase)

The same reaction in each source database:
- SABIO-RK 12425: H2O + 3'-D-Phenylalanyl-gemcitabine = D-Phenylalanine + Gemcitabine
